Pathway figure: Schematic diagram of molecular pathways during ischemia including the traditional glutamate dependent mechanism and newly discovered non-glutamate dependent mechanisms
Paper: Current understanding of TRPM7 pharmacology and drug development for stroke. Christine You Jin Bae, et al. Acta Pharmacol Sin. 2013 Jan;34(1):10-16. PMC4086489, F1

Caption: (A) Schematic diagram of molecular pathways during ischemia including the traditional glutamate dependent mechanism and newly discovered non-glutamate dependent mechanisms. Glutamate dependent mechanism of cerebral ischemia is the most extensively studied mechanism and it is thought that energy failure due to ischemia leads to depolarization of presynaptic neurons, which leads to a massive release of glutamate. Increased glutamate in the extracellular space hyper-activates glutamate receptors, which consequently leads to excitotoxic Ca2+ overload. Recently, other non-glutamate dependent mechanisms that may contribute to the overall ionic imbalance have been discovered and these are: TRPM7, ASICs, VRACs, hemichannels, KATP, NCXs, and NSCCs. These pathways may even interact with each other suggesting complex molecular cascades upon ischemic insults. (B) Current working model of TRPM7 activation during cerebral Ischemia. Ischemic conditions are associated with decreases in extracellular pH (acidic) and concentrations of divalent ions (Ca2+ and Mg2+) and these changes may activate TRPM7 independent of other pathways. The initial influx of Ca2+via glutamate-dependent pathway stimulates productions of nitrogen oxide (NO) and superoxide (O2−) and these combine to produce peroxynitrite (ONOO−). These reactive oxygen species and reactive nitrogen species (ROS and RNS) further promote sustained activation of TRPM7, which consequently causes a prolonged build up of intracellular Ca2+ leading to ischemic damages.
